SSTR1 (somatostatin receptor 1)
Signalling relations curated in SPIKE. Organism: Homo sapiens.

Member of: Rhodopsin-gamma (family)